Cell death pathways in ALI
Regulated programmed cell death in acute lung injury: from pathogenesis to therapy. Shi-wen Liu, et al. Front Immunol. 2025;16(NA). PMC12325065, F6

Regulation of cell death pathways in ALI. This diagram includes four major signaling pathways that play important roles in the regulation of ALI. They are the PI3K/AKT signaling pathway, the NF-κB signaling pathway, the JAK/STAT signaling pathway, and the MAPK signaling pathway. This diagram was created on https://app.biorendercom

Text mining of the figure suggests these Homo sapiens genes: BAX, RIPK1, RIPK2
